# tetrahydromethanopterin S-methyltransferase subunit B
KEGG ortholog K00578
Symbol: mtrB
EC: 7.2.1.4

Reactions catalysed:
- 5-Methyl-5,6,7,8-tetrahydromethanopterin + Coenzyme M + 2 Sodium cation(side 1) <=> 5,6,7,8-Tetrahydromethanopterin + 2-(Methylthio)ethanesulfonate + 2 Sodium cation(side 2) (R04347)
- 5-Methyl-H4SPT + Coenzyme M + 2 Sodium cation(side 1) <=> Tetrahydrosarcinapterin + 2-(Methylthio)ethanesulfonate + 2 Sodium cation(side 2) (R12291)

Pathways:
- Methane metabolism (map00680)
- Metabolic pathways (map01100)
- Microbial metabolism in diverse environments (map01120)
- Carbon metabolism (map01200)

Modules:
- Methanogenesis, acetate => methane (M00357)
- Methanogenesis, CO2 => methane (M00567)

Functional classification:
- Enzymes > 7. Translocases > 7.2  Catalysing the translocation of inorganic cations > 7.2.1  Linked to oxidoreductase reactions > 7.2.1.4  tetrahydromethanopterin S-methyltransferase

Cross-references:
- COG: COG4062
- GO: 0030269

References:
- Hippler B and Thauer RK. The energy conserving methyltetrahydromethanopterin:coenzyme M methyltransferase complex from methanogenic archaea: function of the subunit MtrH. FEBS Lett 449:165-8 (1999) doi:10.1016/s0014-5793(99)00429-9
- Welander PV and Metcalf WW. Loss of the mtr operon in Methanosarcina blocks growth on methanol, but not methanogenesis, and reveals an unknown methanogenic pathway. Proc Natl Acad Sci U S A 102:10664-9 (2005) doi:10.1073/pnas.0502623102
